Regulation of chondrocyte development enabled by mmachc Drer
GO-CAM causal activity model. Organism: Danio rerio.
Gene products: mmachc

Activities:
1. activity of mmachc [mutant phenotype: PMID 37167860]
   is causally upstream of or within regulation of chondrocyte development [mutant phenotype: PMID 37167860]
Other statements:
- mmachc
- molecular_function
- regulation of chondrocyte development